Pathway: XMP biosynthesis via salvage pathway
Organism: Vibrio vulnificus (strain YJ016)

Class: Purine metabolism

Sub-pathway: XMP from xanthine
Step 1 of 1: Xanthine-guanine phosphoribosyltransferase, gene gpt (VV0855), UniProt Q7MN62, EC 2.4.2.-, 2.4.2.22
  guanine + 5-phospho-alpha-D-ribose 1-diphosphate => GMP + diphosphate [RHEA:25424]
  xanthine + 5-phospho-alpha-D-ribose 1-diphosphate => XMP + diphosphate [RHEA:10800]
  hypoxanthine + 5-phospho-alpha-D-ribose 1-diphosphate => IMP + diphosphate [RHEA:17973]
  Cofactors: Mg(2+)
  Location: Cell inner membrane; Peripheral membrane protein
  Evidence for the pathway: by sequence model
